Reaction: 2-hydroxy-5-methyl-cis,cis-muconic semialdehyde + H2O = formate + 2-Hydroxy-cis-hex-2,4-dienoate
Not balanced or not checked.
Compounds:
- 2-hydroxy-5-methyl-cis,cis-muconic semialdehyde (MNXM2927; chebi:28027), C7H8O4, charge 0, SMILES C/C(C=O)=C/C=C(/O)C(=O)O
- H2O (WATER; mnx:WATER), H2O, charge 0, SMILES [H]O[H]
- formate (MNXM39; chebi:15740), CHO2, charge -1, SMILES [H]C(=O)[O-]
- 2-Hydroxy-cis-hex-2,4-dienoate (MNXM728639; biggM:2hchd)

The same reaction in each source database:
- BiGG: Formate + H+ + 2-Hydroxy-cis-hex-2,4-dienoate = H2O H2O + 2-Hydroxy-5-methyl-cis,cis-muconic semialdehyde

Names: 2 hydroxymuconic semi aldehyde p xylene; 2-hydroxymuconate-6-semialdehyde hydrolase
EC numbers: 3.7.1.9 (2-hydroxymuconate-6-semialdehyde hydrolase)
Source identifiers: BiGG HMSH2
MetaNetX MNXR151701
